Regulon: MYB63 regulon
Species: Arabidopsis thaliana
Database: ATRM (Arabidopsis Transcriptional Regulatory Map)
Regulator gene: AT1G79180, myb domain protein 63

Activated targets (10):
- ATCCR1 (AT1G15950), cinnamoyl coa reductase 1: PMID 19122102
- 4CL1 (AT1G51680), 4-coumarate:CoA ligase 1: PMID 19122102
- C4H (AT2G30490), cinnamate-4-hydroxylase: PMID 19122102
- PAL1 (AT2G37040), PHE ammonia lyase 1: PMID 19122102
- IRX12 (AT2G38080), Laccase/Diphenol oxidase family protein: PMID 19122102
- CYP98A3 (AT2G40890), cytochrome P450, family 98, subfamily A, polypeptide 3: PMID 19122102
- CCoAOMT1 (AT4G34050), S-adenosyl-L-methionine-dependent methyltransferases superfamily protein: PMID 19122102
- CAD6 (AT4G37970), cinnamyl alcohol dehydrogenase 6: PMID 19122102
- HCT (AT5G48930), hydroxycinnamoyl-CoA shikimate/quinate hydroxycinnamoyl transferase: PMID 19122102
- ATOMT1 (AT5G54160), O-methyltransferase 1: PMID 19122102
